MetaCyc pathway: indole glucosinolate activation (intact plant cell)

17 reactions in ModelSEED biochemistry, ordered through shared intermediates.

1. rxn23706 | RXN-1444.c | H2O + Glucobrassicin <=> H+ + beta-D-Glucose + indol-3-ylacetothiohydroxamate-O-sulfonate
2. rxn27074 | RXNQT-4350.c | indol-3-ylacetothiohydroxamate-O-sulfonate => Sulfate + indol-3-ylmethylisothiocyanate
3. rxn27087 | RXNQT-4363.c | GSH + indol-3-ylmethylisothiocyanate <=> H+ + indol-3-ylmethylisothiocyanate-glutathione
4. rxn27088 | RXNQT-4364.c | 2 H2O + indol-3-ylmethylisothiocyanate-glutathione <=> L-Glutamate + Glycine + 3-aminomethylindole + 2-thioxo1,3-thiazolidine-4-carboxylate
5. rxn23775 | RXN-2162.c | 4-Hydroxyglucobrassicin => Glucobrassicin
6. rxn40669 | unnamed reaction | O2 + Glucobrassicin + Reduced flavin <=> H2O + H+ + 4-Hydroxyglucobrassicin + Flavin | EC 1.14.13.M51
7. rxn23776 | RXN-2163.c | 4-Hydroxyglucobrassicin => 4-Methoxyglucobrassicin
8. rxn27083 | RXNQT-4359.c | H2O + 4-Methoxyglucobrassicin <=> H+ + beta-D-Glucose + 4-methoxy-3-indolylmethyl glucosinolate aglycone
9. rxn27084 | RXNQT-4360.c | 4-methoxy-3-indolylmethyl glucosinolate aglycone => Sulfate + 4-methoxy-3-indolylmethylisothiocyanate
10. rxn27085 | RXNQT-4361.c | GSH + 4-methoxy-3-indolylmethylisothiocyanate <=> H+ + 4-methoxy-3-indolylmethylisothiocyanate-glutathione
11. rxn27086 | RXNQT-4362.c | 2 H2O + 4-methoxy-3-indolylmethylisothiocyanate-glutathione <=> L-Glutamate + Glycine + 2-thioxo1,3-thiazolidine-4-carboxylate + 4-methoxy-3-indolylmethylamine
12. rxn41942 | unnamed reaction | H2O + indol-3-ylmethylisothiocyanate-glutathione <=> Glycine + indol-3-ylmethylisothiocyanate-[gamma-Glu-Cys}
13. rxn46594 | unnamed reaction | H2O + indol-3-ylmethylisothiocyanate-[gamma-Glu-Cys} <=> L-Glutamate + indol-3-ylmethylisothiocyanate-L-cysteine
14. rxn44183 | unnamed reaction | indol-3-ylmethylisothiocyanate-L-cysteine => 3-aminomethylindole + 2-thioxo1,3-thiazolidine-4-carboxylate
15. rxn42934 | unnamed reaction | S-Adenosyl-L-methionine + 4-Hydroxyglucobrassicin => S-Adenosyl-homocysteine + H+ + 4-Methoxyglucobrassicin
16. rxn48110 | unnamed reaction | H2O + 4-Methoxyglucobrassicin <=> D-Glucose + H+ + 4-methoxy-3-indolylmethyl glucosinolate aglycone
17. rxn47532 | unnamed reaction | H2O + Glucobrassicin <=> D-Glucose + H+ + indol-3-ylacetothiohydroxamate-O-sulfonate

Classes: Glucosinolate Activation; Nitrogen Containing Glucoside Degradation; Activation; Nitrogen Containing Secondary Compound Degradation; Activation/Inactivation/Interconversion; Secondary Metabolite Degradation; Degradation/Utilization/Assimilation